SynGO synapse annotation of Anks1b
Organism: Rattus norvegicus
Type: Gene Ontology causal activity model
Rationale: AIDA-1 is present in dendritic spines, where it colocalizes with PSD-95, but also in the nucleus, often associated with Cajal bodies. AIDA-1 enters the nucleus in response to activity, and this is only prevented by blockade of NMDA receptors, which suggest that NMDA receptor activation triggers AIDA-1 nuclear translocation. Nevertheless, this translocation seems to be independent of intracellular calcium. Upon NMDA receptor activation, AIDA-1 undergoes proteolytic cleavage and the N terminus of the protein shuttles to the nucleus where the C terminus remains as observed by WB using antibodies specific for both protein regions. In this way,the N terminal region is enriched in the nuclear fraction while the C terminus is enriched in the PSD fraction. siRNA-mediated reduction of AIDA-1 levels significatively reduced protein translation induced by Bicuculine, in agreement with a role of AIDA-1 in regulating nuclear protein synthesis.. Experimental description: Hippocampal primary cultures were prepared from rat embryos.
Gene products: Anks1b

Annotated activities:
1. activity of Anks1b [RNAi, cell fractionation, cell-based assay, immunodetection assay, over expression analysis, pharmacological assay, qualitative western immunoblotting, wide-field fluorescence microscopy: PMID 17334360]
   part of: postsynapse to nucleus signaling pathway (occurs in glutamatergic synapse (part of hippocampal formation)) [PMID 17334360]